UDP-N-acetylglucosamine 2-epimerase (wecB, b3786, UniProt P27828); also called Bacteriophage N4 adsorption protein C, UDP-GlcNAc-2-epimerase

Organism: Escherichia coli K-12 MG1655
EC: 5.1.3.14
Location: Cytoplasm
General function: Involved in UDP-N-acetylglucosamine 2-epimerase activity
Specific function: Catalyzes the reversible epimerization at C-2 of UDP-N- acetylglucosamine (UDP-GlcNAc) and thereby provides bacteria with UDP-N-acetylmannosamine (UDP-ManNAc), the activated donor of ManNAc residues. Also involved in bacteriophage N4 adsorption

Pathways:
Amino sugar and nucleotide sugar metabolism I (PW000886)

Metabolites:
N-Acetylmannosamine; UDP-N-Acetyl-D-mannosamine; Uridine 5'-diphosphate; Uridine diphosphate-N-acetylglucosamine; Water

Gene Ontology:
Function: catalytic activity; isomerase activity; racemase and epimerase activity; racemase and epimerase activity, acting on carbohydrates and derivatives; UDP-N-acetylglucosamine 2-epimerase activity
Process: alcohol metabolic process; amino sugar metabolic process; glucosamine metabolic process; lipid biosynthetic process; lipid metabolic process; lipopolysaccharide biosynthetic process; metabolic process; monosaccharide metabolic process; N-acetylglucosamine metabolic process; primary metabolic process; small molecule metabolic process; UDP-N-acetylglucosamine metabolic process

References:
PMID 9278503, PMID 11106477, PMID 1379743, PMID 16738553, PMID 8226648, PMID 8170390, PMID 7559340, PMID 16397293